# Technetium Tc 99m exametazime (USP)
KEGG drug D02284
Also called: Ceretec (TN)

[Properties]
* Formula: C13H25N4O2. TcO
* Exact mass: 384.0989
* Mol weight: 383.36

[Efficacy]
* Diagnostic aid, Radioactive agent

[Classification]
* Anatomical Therapeutic Chemical (ATC) classification > V VARIOUS > V09 DIAGNOSTIC RADIOPHARMACEUTICALS > V09A CENTRAL NERVOUS SYSTEM > V09AA Technetium (99mTc) compounds > V09AA01 Technetium (99mTc) exametazime
* Anatomical Therapeutic Chemical (ATC) classification > V VARIOUS > V09 DIAGNOSTIC RADIOPHARMACEUTICALS > V09H INFLAMMATION AND INFECTION DETECTION > V09HA Technetium (99mTc) compounds > V09HA02 Technetium (99mTc) exametazime labelled cells
* Therapeutic category of drugs in Japan > 4  Agents affecting cellular function > 43  Radioactive drugs > 430  Radioactive drugs > 4300  Radioactive drugs

[Comment]
* Therapeutic category: 4300
* ATC code: V09AA01 V09HA02
* Product: D02284<JP/US>

[Cross-references]
* CAS: 100504-35-6
* PubChem: 7849343
* LigandBox: D02284
